Peptidoglycan biosynthesis in Staphylococcus aureus (strain MSSA476)

Class: Cell wall biogenesis

Member: D-alanine--D-alanine ligase, gene ddl (SAS1987), UniProt Q6G7M7, EC 6.3.2.4
  2 D-alanine + ATP = D-alanyl-D-alanine + ADP + phosphate + H(+) [RHEA:11224]
  Cofactors: Mg(2+), Mn(2+)
  Location: Cytoplasm
  Evidence for the pathway: by sequence model
Member: Monofunctional glycosyltransferase, gene mgt (SAS1796), UniProt Q6G860, EC 2.4.99.28
  [GlcNAc-(1->4)-Mur2Ac(oyl-L-Ala-gamma-D-Glu-L-Lys-D-Ala-D-Ala)](n)-di-trans,octa-cis-undecaprenyl diphosphate + beta-D-GlcNAc-(1->4)-Mur2Ac(oyl-L-Ala-gamma-D-Glu-L-Lys-D-Ala-D-Ala)-di-trans,octa-cis-undecaprenyl diphosphate = [GlcNAc-(1->4)-Mur2Ac(oyl-L-Ala-gamma-D-Glu-L-Lys-D-Ala-D-Ala)](n+1)-di-trans,octa-cis-undecaprenyl diphosphate + di-trans,octa-cis-undecaprenyl diphosphate + H(+) [RHEA:23708]
  Location: Cell membrane; Single-pass membrane protein
  Function: Peptidoglycan polymerase that catalyzes glycan chain elongation using lipid-linked disaccharide-pentapeptide as the substrate.
  Evidence for the pathway: by sequence model
Member: Phospho-N-acetylmuramoyl-pentapeptide-transferase, gene mraY (SAS1116), UniProt Q6GA30, EC 2.7.8.13
  UDP-N-acetyl-alpha-D-muramoyl-L-alanyl-gamma-D-glutamyl-L-lysyl-D-alanyl-D-alanine + di-trans,octa-cis-undecaprenyl phosphate = Mur2Ac(oyl-L-Ala-gamma-D-Glu-L-Lys-D-Ala-D-Ala)-di-trans,octa-cis-undecaprenyl diphosphate + UMP [RHEA:21920]
  Cofactors: Mg(2+)
  Location: Cell membrane; Multi-pass membrane protein
  Function: Catalyzes the initial step of the lipid cycle reactions in the biosynthesis of the cell wall peptidoglycan: transfers peptidoglycan precursor phospho-MurNAc-pentapeptide from UDP-MurNAc-pentapeptide onto the lipid carrier undecaprenyl phosphate, yielding undecaprenyl-pyrophosphoryl-MurNAc-pentapeptide, known as lipid I.
  Evidence for the pathway: by sequence model
Member: UDP-N-acetylglucosamine 1-carboxyvinyltransferase 1, gene murA1 (SAS2003), UniProt Q6G7L0, EC 2.5.1.7
  phosphoenolpyruvate + UDP-N-acetyl-alpha-D-glucosamine = UDP-N-acetyl-3-O-(1-carboxyvinyl)-alpha-D-glucosamine + phosphate [RHEA:18681]
  Location: Cytoplasm
  Function: Cell wall formation. Adds enolpyruvyl to UDP-N-acetylglucosamine.
  Evidence for the pathway: by sequence model
Member: UDP-N-acetylglucosamine 1-carboxyvinyltransferase 2, gene murA2 (SAS2027), UniProt Q6G7I6, EC 2.5.1.7
  phosphoenolpyruvate + UDP-N-acetyl-alpha-D-glucosamine = UDP-N-acetyl-3-O-(1-carboxyvinyl)-alpha-D-glucosamine + phosphate [RHEA:18681]
  Location: Cytoplasm
  Evidence for the pathway: by sequence model
Member: UDP-N-acetylenolpyruvoylglucosamine reductase, gene murB (SAS0703), UniProt Q6GB92, EC 1.3.1.98
  UDP-N-acetyl-alpha-D-muramate + NADP(+) = UDP-N-acetyl-3-O-(1-carboxyvinyl)-alpha-D-glucosamine + NADPH + H(+) [RHEA:12248]
  Cofactors: FAD
  Location: Cytoplasm
  Function: Cell wall formation.
  Evidence for the pathway: by sequence model
Member: UDP-N-acetylmuramate--L-alanine ligase, gene murC (SAS1666), UniProt Q6G8I7, EC 6.3.2.8
  UDP-N-acetyl-alpha-D-muramate + L-alanine + ATP = UDP-N-acetyl-alpha-D-muramoyl-L-alanine + ADP + phosphate + H(+) [RHEA:23372]
  Location: Cytoplasm
  Evidence for the pathway: by sequence model
Member: UDP-N-acetylmuramoylalanine--D-glutamate ligase, gene murD (SAS1117), UniProt Q6GA29, EC 6.3.2.9
  UDP-N-acetyl-alpha-D-muramoyl-L-alanine + D-glutamate + ATP = UDP-N-acetyl-alpha-D-muramoyl-L-alanyl-D-glutamate + ADP + phosphate + H(+) [RHEA:16429]
  Location: Cytoplasm
  Function: Cell wall formation. Catalyzes the addition of glutamate to the nucleotide precursor UDP-N-acetylmuramoyl-L-alanine (UMA).
  Evidence for the pathway: by sequence model
Member: UDP-N-acetylmuramoyl-L-alanyl-D-glutamate--L-lysine ligase, gene murE (SAS0887), UniProt Q6GAQ9, EC 6.3.2.7
  UDP-N-acetyl-alpha-D-muramoyl-L-alanyl-D-glutamate + L-lysine + ATP = UDP-N-acetyl-alpha-D-muramoyl-L-alanyl-gamma-D-glutamyl-L-lysine + ADP + phosphate + H(+) [RHEA:17969]
  Location: Cytoplasm
  Function: Catalyzes the addition of L-lysine to the nucleotide precursor UDP-N-acetylmuramoyl-L-alanyl-D-glutamate (UMAG) in the biosynthesis of bacterial cell-wall peptidoglycan.
  Evidence for the pathway: by sequence model
Member: UDP-N-acetylglucosamine--N-acetylmuramyl-(pentapeptide) pyrophosphoryl-undecaprenol N-acetylglucosamine transferase, gene murG (SAS1360), UniProt Q6G9E3, EC 2.4.1.227
  Mur2Ac(oyl-L-Ala-gamma-D-Glu-L-Lys-D-Ala-D-Ala)-di-trans,octa-cis-undecaprenyl diphosphate + UDP-N-acetyl-alpha-D-glucosamine = beta-D-GlcNAc-(1->4)-Mur2Ac(oyl-L-Ala-gamma-D-Glu-L-Lys-D-Ala-D-Ala)-di-trans,octa-cis-undecaprenyl diphosphate + UDP + H(+) [RHEA:23192]
  Location: Cell membrane; Peripheral membrane protein; Cytoplasmic side
  Evidence for the pathway: by sequence model
Member: Glutamate racemase, gene murI (SAS1084), UniProt Q6GA64, EC 5.1.1.3
  L-glutamate = D-glutamate [RHEA:12813]
  Evidence for the pathway: by sequence model
Member: Peptidoglycan editing factor PgeF, gene pgeF (SAS1121), UniProt Q6GA25, EC 3.5.-.-
  Cofactors: Cu(2+), Zn(2+)
  Location: Cytoplasm
  Function: Proofreading amidase that contributes to the maintenance of cell wall composition and integrity (By similarity). It prevents the mis-incorporation of both L-serine and glycine containing precursors into the peptidoglycan (PG) sacculi (By similarity). Acts by hydrolyzing UDP-N-acetylmuramoyl-L-serine (UDP-MurNAc-L-Ser) to release L-serine and UDP-N-acetylmuramoyl-glycine (UDP-MurNAc-Gly) to release glycine, thereby preventing the mis-incorporation of these amino acids into the PG and ensuring that only the correct PG precursor, UDP-MurNAc-L-Ala, is incorporated (By similarity).
  Evidence for the pathway: by similarity
